Isoprenoids metabolism

Organism: Toxoplasma gondii ME49
Source: Library of Apicomplexan Metabolic Pathways (LAMP)

Isoprenes are the 5-C functional units (monomer) of a variety of naturally occurring compounds termed as terpenoids or isoprenoids. Terpenoids are used as precursors for production of sterols and steroids in animals. Some proteins have terpenoid moieties attached to them in order to boost their attachment to membranes.
There are two different metabolic pathways exist in various organisms for the synthesis of isoprene units isopentenyl diphosphate and its isomer dimethylallyl diphosphate. They are mevalonate pathway and non-mevalonate (DOXP/MEP) pathway. The mevalonate pathway utilises acetyl-CoA as substrate and produces HMG-CoA and mevalonate as intermediates in the pathway. This pathway takes place in animals, plants and yeast. The non-mevalonate pathway utilises glyceraldehydes-3-phosphate and pyruvate as substrates. In addition to possessing mevalonate pathway, plants also possess chloroplast based non-mevalonate pathway.
The mevalonate pathway is experimentally proven to be absent in Plasmodium falciparum. In addition, the experiments with DOXP-dependent non-mevalonate pathway inhibitors such as fosmidomycin demonstrated the presence of this non-mevalonate pathway. This pathway has also been validated as an effective drug target. As in plants, this pathway also localises to the plastid, apicoplast [1]. The genes for the enzymes of mevalonate pathway are also absent in the genome, whereas the enzymes of non-mevalonate pathway are present and metabolic pathway was reconstructed in MPMP (isoprenoids metabolism).
The Toxoplasma gondii genome also possesses the genes for non-mevalonate pathway enzymes. The enzymes of mevalonate pathway are absent in T. gondii. Most of the proteins of this pathway are either validated or predicted to be localised to apicoplast. Although, the enzymes of the pathway are present, the experimental studies with fosmidomycin showed absence of any effect in the growth of T. gondii and Eimeria tenella questioning the role of this pathway in viability of these Coccidian parasites [2, 3]. Nair et al then demonstrated that this resistance to fosmidomycin is governed by uptake into the cell by carrying out heterologous expression of bacterial transporter in T. gondii. They also suggested that some hypothetical transporter must import fosmidomycin into the cell in P. falciparum [4].

Sources and fates of metabolites:
- substrate Phosphoenolpyruvate, from Glycolysis
- product Isopentenyl-PP, used in Terpenoid metabolism, N-glycan biosynthesis
- substrate Glycerone-P, from Glycolysis
- product Dimethylallyl-PP, used in Terpenoid metabolism

Enzymes:
- 1-deoxy-D-xylulose-5-phosphate reductoisomerase; EC Number: 1.1.1.267; Gene id: TGME49_214850
- 4-hydroxy-3-methylbut-2-enyl diphosphate reductase; EC Number: 1.17.1.2; Gene id: TGME49_227420; Protein localisation: Apicoplast; Localisation data source: Previous publication; Orthology transformation from P. falciparum
- 4-hydroxy-3-methylbut-2-en-1-yl diphosphate synthase; EC Number: 1.17.7.1; Gene id: TGME49_262430; Protein localisation: Apicoplast; Localisation data source: Previous publication; Orthology transformation from P. falciparum
- Ferredoxine reductase; EC Number: 1.18.1.2; Gene id: TGME49_298990; Protein localisation: Apicoplast; Localisation data source: Apiloc
- 1-deoxy-D-xylulose 5-phosphate synthase; EC Number: 2.2.1.7; Gene id: TGME49_208820
- 4-(cytidine 5'-diphospho)-2-C-methyl-D-erythritol kinase; EC Number: 2.7.1.148; Gene id: TGME49_306550
- Pyruvate kinase; EC Number: 2.7.1.40; Gene id: TGME49_299070; Protein localisation: Apicoplast; Localisation data source: Apiloc; Previous publication; Orthology transformation from P. falciparum
- 2-C-methyl-D-erythritol 4-phosphate cytidylyltransferase; EC Number: 2.7.7.60; Gene id: TGME49_306260
- 2-C-methyl-D-erythritol 2,4-cyclodiphosphate synthase; EC Number: 4.6.1.12; Gene id: TGME49_255690; Protein localisation: Apicoplast; Localisation data source: Orthology transformation from P. falciparum
- Triose phosphate isomerase; EC Number: 5.3.1.1; Gene id: TGME49_233500; Protein localisation: Apicoplast; Localisation data source: Apiloc
- Ferredoxin; EC Number: none; Gene id: TGME49_215070; Protein localisation: Apicoplast; Localisation data source: Apiloc; Orthology transformation from P. falciparum
- Triose phosphate transporter; PEP/Pi translocator; EC Number: none; Gene id: TGME49_261070; Protein localisation: Membrane; Apicoplast; Localisation data source: GO annotation; Apiloc
